TRNA modification in Pseudomonas fluorescens (strain ATCC BAA-477 / NRRL B-23932 / Pf-5)

Class: tRNA modification

Member: tRNA-cytidine(32) 2-sulfurtransferase, gene ttcA (PFL_4463), UniProt Q4K882, EC 2.8.1.-
  cytidine(32) in tRNA + S-sulfanyl-L-cysteinyl-[cysteine desulfurase] + AH2 + ATP => 2-thiocytidine(32) in tRNA + L-cysteinyl-[cysteine desulfurase] + A + AMP + diphosphate + H(+) [RHEA:57048]
  Cofactors: Mg(2+), [4Fe-4S] cluster
  Location: Cytoplasm
  Function: Catalyzes the ATP-dependent 2-thiolation of cytidine in position 32 of tRNA, to form 2-thiocytidine (s(2)C32). The sulfur atoms are provided by the cysteine/cysteine desulfurase (IscS) system.
  Evidence for the pathway: by sequence model
